Sparfloxacin Drug Metabolism Action Pathway (SMP0143626, PW145294)

Organism: Homo sapiens
Category: Metabolite Pathway / Drug Action

Compounds and other labels in the diagram
Sparfloxacin